Schematic model illustrating the signaling pathway by JNK/MTF1/FPN to mediate TBHP-induced and hinokitiol-protective effect on human NPC ferroptosis
Ferroportin-Dependent Iron Homeostasis Protects against Oxidative Stress-Induced Nucleus Pulposus Cell Ferroptosis and Ameliorates Intervertebral Disc Degeneration In Vivo. Saideng Lu, et al. Oxid Med Cell Longev. 2021;2021:6670497. PMC7889334, F7
